A drug

[Properties]
Formula: C38H43N3O4S
Exact mass: 637.2974
Mol weight: 637.83

[Efficacy]
Anti-inflammatory, Leukotriene synthesis inhibitor

[Targets]
ALOX5AP

[Pathways of the targets]
Fc epsilon RI signaling pathway (hsa04664)

This drug is Fiboflapon (USAN).
KEGG drug D10069

[Classification]
Target-based classification of drugs > Not elsewhere classified > Organismal systems > Immune system > ALOX5AP

[Comment]
Treatment of asthma and COPD
Chemical structure group: DG02039

[Cross-references]
CAS: 936350-00-4
PubChem: 135626789
ChEBI: 177852
LigandBox: D10069
